Curated chemical-gene interactions, Comparative Toxicogenomics Database (part 90 of 110)
Organism: Homo sapiens

- [NOG protein co-treated with trichostatin A co-treated with the compound co-treated with 4-(5-benzo(1,3)dioxol-5-yl-4-pyridin-2-yl-1H-imidazol-2-yl)benzamide] results in decreased expression of PAQR9 mRNA (PMID 27188386)
- [NOG protein co-treated with trichostatin A co-treated with the compound co-treated with 4-(5-benzo(1,3)dioxol-5-yl-4-pyridin-2-yl-1H-imidazol-2-yl)benzamide] results in decreased expression of PARD6B mRNA (PMID 27188386)
- [NOG protein co-treated with trichostatin A co-treated with the compound co-treated with 4-(5-benzo(1,3)dioxol-5-yl-4-pyridin-2-yl-1H-imidazol-2-yl)benzamide] results in decreased expression of PARP8 mRNA (PMID 27188386)
- [NOG protein co-treated with trichostatin A co-treated with the compound co-treated with 4-(5-benzo(1,3)dioxol-5-yl-4-pyridin-2-yl-1H-imidazol-2-yl)benzamide] results in decreased expression of PATZ1 mRNA (PMID 27188386)
- [NOG protein co-treated with trichostatin A co-treated with the compound co-treated with 4-(5-benzo(1,3)dioxol-5-yl-4-pyridin-2-yl-1H-imidazol-2-yl)benzamide] results in decreased expression of PAX6 mRNA (PMID 27188386)
- [NOG protein co-treated with trichostatin A co-treated with the compound co-treated with 4-(5-benzo(1,3)dioxol-5-yl-4-pyridin-2-yl-1H-imidazol-2-yl)benzamide] results in decreased expression of PAXIP1-DT mRNA (PMID 27188386)
- [NOG protein co-treated with trichostatin A co-treated with the compound co-treated with 4-(5-benzo(1,3)dioxol-5-yl-4-pyridin-2-yl-1H-imidazol-2-yl)benzamide] results in decreased expression of PCBD1 mRNA (PMID 27188386)
- [NOG protein co-treated with trichostatin A co-treated with the compound co-treated with 4-(5-benzo(1,3)dioxol-5-yl-4-pyridin-2-yl-1H-imidazol-2-yl)benzamide] results in decreased expression of PCDH18 mRNA (PMID 27188386)
- [NOG protein co-treated with trichostatin A co-treated with the compound co-treated with 4-(5-benzo(1,3)dioxol-5-yl-4-pyridin-2-yl-1H-imidazol-2-yl)benzamide] results in decreased expression of PCDH19 mRNA (PMID 27188386)
- [NOG protein co-treated with trichostatin A co-treated with the compound co-treated with 4-(5-benzo(1,3)dioxol-5-yl-4-pyridin-2-yl-1H-imidazol-2-yl)benzamide] results in decreased expression of PCDHB10 mRNA (PMID 27188386)
- [NOG protein co-treated with trichostatin A co-treated with the compound co-treated with 4-(5-benzo(1,3)dioxol-5-yl-4-pyridin-2-yl-1H-imidazol-2-yl)benzamide] results in decreased expression of PCDHB14 mRNA (PMID 27188386)
- [NOG protein co-treated with trichostatin A co-treated with the compound co-treated with 4-(5-benzo(1,3)dioxol-5-yl-4-pyridin-2-yl-1H-imidazol-2-yl)benzamide] results in decreased expression of PCDHB16 mRNA (PMID 27188386)
- [NOG protein co-treated with trichostatin A co-treated with the compound co-treated with 4-(5-benzo(1,3)dioxol-5-yl-4-pyridin-2-yl-1H-imidazol-2-yl)benzamide] results in decreased expression of PCDHB7 mRNA (PMID 27188386)
- [NOG protein co-treated with trichostatin A co-treated with the compound co-treated with 4-(5-benzo(1,3)dioxol-5-yl-4-pyridin-2-yl-1H-imidazol-2-yl)benzamide] results in decreased expression of PCM1 mRNA (PMID 27188386)
- [NOG protein co-treated with trichostatin A co-treated with the compound co-treated with 4-(5-benzo(1,3)dioxol-5-yl-4-pyridin-2-yl-1H-imidazol-2-yl)benzamide] results in decreased expression of PCMTD1 mRNA (PMID 27188386)
- [NOG protein co-treated with trichostatin A co-treated with the compound co-treated with 4-(5-benzo(1,3)dioxol-5-yl-4-pyridin-2-yl-1H-imidazol-2-yl)benzamide] results in decreased expression of PCSK5 mRNA (PMID 27188386)
- [NOG protein co-treated with trichostatin A co-treated with the compound co-treated with 4-(5-benzo(1,3)dioxol-5-yl-4-pyridin-2-yl-1H-imidazol-2-yl)benzamide] results in decreased expression of PDE10A mRNA (PMID 27188386)
- [NOG protein co-treated with trichostatin A co-treated with the compound co-treated with 4-(5-benzo(1,3)dioxol-5-yl-4-pyridin-2-yl-1H-imidazol-2-yl)benzamide] results in decreased expression of PDE7A mRNA (PMID 27188386)
- [NOG protein co-treated with trichostatin A co-treated with the compound co-treated with 4-(5-benzo(1,3)dioxol-5-yl-4-pyridin-2-yl-1H-imidazol-2-yl)benzamide] results in decreased expression of PDE9A mRNA (PMID 27188386)
- [NOG protein co-treated with trichostatin A co-treated with the compound co-treated with 4-(5-benzo(1,3)dioxol-5-yl-4-pyridin-2-yl-1H-imidazol-2-yl)benzamide] results in decreased expression of PDLIM5 mRNA (PMID 27188386)
- [NOG protein co-treated with trichostatin A co-treated with the compound co-treated with 4-(5-benzo(1,3)dioxol-5-yl-4-pyridin-2-yl-1H-imidazol-2-yl)benzamide] results in decreased expression of PDP1 mRNA (PMID 27188386)
- [NOG protein co-treated with trichostatin A co-treated with the compound co-treated with 4-(5-benzo(1,3)dioxol-5-yl-4-pyridin-2-yl-1H-imidazol-2-yl)benzamide] results in decreased expression of PDS5A mRNA (PMID 27188386)
- [NOG protein co-treated with trichostatin A co-treated with the compound co-treated with 4-(5-benzo(1,3)dioxol-5-yl-4-pyridin-2-yl-1H-imidazol-2-yl)benzamide] results in decreased expression of PEX13 mRNA (PMID 27188386)
- [NOG protein co-treated with trichostatin A co-treated with the compound co-treated with 4-(5-benzo(1,3)dioxol-5-yl-4-pyridin-2-yl-1H-imidazol-2-yl)benzamide] results in decreased expression of PEX2 mRNA (PMID 27188386)
- [NOG protein co-treated with trichostatin A co-treated with the compound co-treated with 4-(5-benzo(1,3)dioxol-5-yl-4-pyridin-2-yl-1H-imidazol-2-yl)benzamide] results in decreased expression of PEX39 mRNA (PMID 27188386)
- [NOG protein co-treated with trichostatin A co-treated with the compound co-treated with 4-(5-benzo(1,3)dioxol-5-yl-4-pyridin-2-yl-1H-imidazol-2-yl)benzamide] results in decreased expression of PGAP1 mRNA (PMID 27188386)
- [NOG protein co-treated with trichostatin A co-treated with the compound co-treated with 4-(5-benzo(1,3)dioxol-5-yl-4-pyridin-2-yl-1H-imidazol-2-yl)benzamide] results in decreased expression of PGRMC2 mRNA (PMID 27188386)
- [NOG protein co-treated with trichostatin A co-treated with the compound co-treated with 4-(5-benzo(1,3)dioxol-5-yl-4-pyridin-2-yl-1H-imidazol-2-yl)benzamide] results in decreased expression of PHACTR2 mRNA (PMID 27188386)
- [NOG protein co-treated with trichostatin A co-treated with the compound co-treated with 4-(5-benzo(1,3)dioxol-5-yl-4-pyridin-2-yl-1H-imidazol-2-yl)benzamide] results in decreased expression of PHF13 mRNA (PMID 27188386)
- [NOG protein co-treated with trichostatin A co-treated with the compound co-treated with 4-(5-benzo(1,3)dioxol-5-yl-4-pyridin-2-yl-1H-imidazol-2-yl)benzamide] results in decreased expression of PHF20L1 mRNA (PMID 27188386)
- [NOG protein co-treated with trichostatin A co-treated with the compound co-treated with 4-(5-benzo(1,3)dioxol-5-yl-4-pyridin-2-yl-1H-imidazol-2-yl)benzamide] results in decreased expression of PHF3 mRNA (PMID 27188386)
- [NOG protein co-treated with trichostatin A co-treated with the compound co-treated with 4-(5-benzo(1,3)dioxol-5-yl-4-pyridin-2-yl-1H-imidazol-2-yl)benzamide] results in decreased expression of PHF6 mRNA (PMID 27188386)
- [NOG protein co-treated with trichostatin A co-treated with the compound co-treated with 4-(5-benzo(1,3)dioxol-5-yl-4-pyridin-2-yl-1H-imidazol-2-yl)benzamide] results in decreased expression of PHOSPHO2 mRNA (PMID 27188386)
- [NOG protein co-treated with trichostatin A co-treated with the compound co-treated with 4-(5-benzo(1,3)dioxol-5-yl-4-pyridin-2-yl-1H-imidazol-2-yl)benzamide] results in decreased expression of PHYH mRNA (PMID 27188386)
- [NOG protein co-treated with trichostatin A co-treated with the compound co-treated with 4-(5-benzo(1,3)dioxol-5-yl-4-pyridin-2-yl-1H-imidazol-2-yl)benzamide] results in decreased expression of PIAS1 mRNA (PMID 27188386)
- [NOG protein co-treated with trichostatin A co-treated with the compound co-treated with 4-(5-benzo(1,3)dioxol-5-yl-4-pyridin-2-yl-1H-imidazol-2-yl)benzamide] results in decreased expression of PIP5K1B mRNA (PMID 27188386)
- [NOG protein co-treated with trichostatin A co-treated with the compound co-treated with 4-(5-benzo(1,3)dioxol-5-yl-4-pyridin-2-yl-1H-imidazol-2-yl)benzamide] results in decreased expression of PITPNC1 mRNA (PMID 27188386)
- [NOG protein co-treated with trichostatin A co-treated with the compound co-treated with 4-(5-benzo(1,3)dioxol-5-yl-4-pyridin-2-yl-1H-imidazol-2-yl)benzamide] results in decreased expression of PITPNM3 mRNA (PMID 27188386)
- [NOG protein co-treated with trichostatin A co-treated with the compound co-treated with 4-(5-benzo(1,3)dioxol-5-yl-4-pyridin-2-yl-1H-imidazol-2-yl)benzamide] results in decreased expression of PKIA mRNA (PMID 27188386)
- [NOG protein co-treated with trichostatin A co-treated with the compound co-treated with 4-(5-benzo(1,3)dioxol-5-yl-4-pyridin-2-yl-1H-imidazol-2-yl)benzamide] results in decreased expression of PLAGL1 mRNA (PMID 27188386)
- [NOG protein co-treated with trichostatin A co-treated with the compound co-treated with 4-(5-benzo(1,3)dioxol-5-yl-4-pyridin-2-yl-1H-imidazol-2-yl)benzamide] results in decreased expression of PLAGL2 mRNA (PMID 27188386)
- [NOG protein co-treated with trichostatin A co-treated with the compound co-treated with 4-(5-benzo(1,3)dioxol-5-yl-4-pyridin-2-yl-1H-imidazol-2-yl)benzamide] results in decreased expression of PLCH1 mRNA (PMID 27188386)
- [NOG protein co-treated with trichostatin A co-treated with the compound co-treated with 4-(5-benzo(1,3)dioxol-5-yl-4-pyridin-2-yl-1H-imidazol-2-yl)benzamide] results in decreased expression of PLCXD2 mRNA (PMID 27188386)
- [NOG protein co-treated with trichostatin A co-treated with the compound co-treated with 4-(5-benzo(1,3)dioxol-5-yl-4-pyridin-2-yl-1H-imidazol-2-yl)benzamide] results in decreased expression of PLEKHA1 mRNA (PMID 27188386)
- [NOG protein co-treated with trichostatin A co-treated with the compound co-treated with 4-(5-benzo(1,3)dioxol-5-yl-4-pyridin-2-yl-1H-imidazol-2-yl)benzamide] results in decreased expression of PLEKHA3 mRNA (PMID 27188386)
- [NOG protein co-treated with trichostatin A co-treated with the compound co-treated with 4-(5-benzo(1,3)dioxol-5-yl-4-pyridin-2-yl-1H-imidazol-2-yl)benzamide] results in decreased expression of PLEKHG4B mRNA (PMID 27188386)
- [NOG protein co-treated with trichostatin A co-treated with the compound co-treated with 4-(5-benzo(1,3)dioxol-5-yl-4-pyridin-2-yl-1H-imidazol-2-yl)benzamide] results in decreased expression of PLPP5 mRNA (PMID 27188386)
- [NOG protein co-treated with trichostatin A co-treated with the compound co-treated with 4-(5-benzo(1,3)dioxol-5-yl-4-pyridin-2-yl-1H-imidazol-2-yl)benzamide] results in decreased expression of PLXDC2 mRNA (PMID 27188386)
- [NOG protein co-treated with trichostatin A co-treated with the compound co-treated with 4-(5-benzo(1,3)dioxol-5-yl-4-pyridin-2-yl-1H-imidazol-2-yl)benzamide] results in decreased expression of PLXNC1 mRNA (PMID 27188386)
- [NOG protein co-treated with trichostatin A co-treated with the compound co-treated with 4-(5-benzo(1,3)dioxol-5-yl-4-pyridin-2-yl-1H-imidazol-2-yl)benzamide] results in decreased expression of PM20D2 mRNA (PMID 27188386)
- [NOG protein co-treated with trichostatin A co-treated with the compound co-treated with 4-(5-benzo(1,3)dioxol-5-yl-4-pyridin-2-yl-1H-imidazol-2-yl)benzamide] results in decreased expression of PMEL mRNA (PMID 27188386)
- [NOG protein co-treated with trichostatin A co-treated with the compound co-treated with 4-(5-benzo(1,3)dioxol-5-yl-4-pyridin-2-yl-1H-imidazol-2-yl)benzamide] results in decreased expression of PNCK mRNA (PMID 27188386)
- [NOG protein co-treated with trichostatin A co-treated with the compound co-treated with 4-(5-benzo(1,3)dioxol-5-yl-4-pyridin-2-yl-1H-imidazol-2-yl)benzamide] results in decreased expression of PNMA2 mRNA (PMID 27188386)
- [NOG protein co-treated with trichostatin A co-treated with the compound co-treated with 4-(5-benzo(1,3)dioxol-5-yl-4-pyridin-2-yl-1H-imidazol-2-yl)benzamide] results in decreased expression of PNMA8A mRNA (PMID 27188386)
- [NOG protein co-treated with trichostatin A co-treated with the compound co-treated with 4-(5-benzo(1,3)dioxol-5-yl-4-pyridin-2-yl-1H-imidazol-2-yl)benzamide] results in decreased expression of POPDC3 mRNA (PMID 27188386)
- [NOG protein co-treated with trichostatin A co-treated with the compound co-treated with 4-(5-benzo(1,3)dioxol-5-yl-4-pyridin-2-yl-1H-imidazol-2-yl)benzamide] results in decreased expression of POU3F1 mRNA (PMID 27188386)
- [NOG protein co-treated with trichostatin A co-treated with the compound co-treated with 4-(5-benzo(1,3)dioxol-5-yl-4-pyridin-2-yl-1H-imidazol-2-yl)benzamide] results in decreased expression of POU3F2 mRNA (PMID 27188386)
- [NOG protein co-treated with trichostatin A co-treated with the compound co-treated with 4-(5-benzo(1,3)dioxol-5-yl-4-pyridin-2-yl-1H-imidazol-2-yl)benzamide] results in decreased expression of PPM1A mRNA (PMID 27188386)
- [NOG protein co-treated with trichostatin A co-treated with the compound co-treated with 4-(5-benzo(1,3)dioxol-5-yl-4-pyridin-2-yl-1H-imidazol-2-yl)benzamide] results in decreased expression of PPP1R9A mRNA (PMID 27188386)
- [NOG protein co-treated with trichostatin A co-treated with the compound co-treated with 4-(5-benzo(1,3)dioxol-5-yl-4-pyridin-2-yl-1H-imidazol-2-yl)benzamide] results in decreased expression of PPP2R2B mRNA (PMID 27188386)
- [NOG protein co-treated with trichostatin A co-treated with the compound co-treated with 4-(5-benzo(1,3)dioxol-5-yl-4-pyridin-2-yl-1H-imidazol-2-yl)benzamide] results in decreased expression of PPP4R3B mRNA (PMID 27188386)
- [NOG protein co-treated with trichostatin A co-treated with the compound co-treated with 4-(5-benzo(1,3)dioxol-5-yl-4-pyridin-2-yl-1H-imidazol-2-yl)benzamide] results in decreased expression of PPP4R4 mRNA (PMID 27188386)
- [NOG protein co-treated with trichostatin A co-treated with the compound co-treated with 4-(5-benzo(1,3)dioxol-5-yl-4-pyridin-2-yl-1H-imidazol-2-yl)benzamide] results in decreased expression of PRDM16 mRNA (PMID 27188386)
- [NOG protein co-treated with trichostatin A co-treated with the compound co-treated with 4-(5-benzo(1,3)dioxol-5-yl-4-pyridin-2-yl-1H-imidazol-2-yl)benzamide] results in decreased expression of PRDM2 mRNA (PMID 27188386)
- [NOG protein co-treated with trichostatin A co-treated with the compound co-treated with 4-(5-benzo(1,3)dioxol-5-yl-4-pyridin-2-yl-1H-imidazol-2-yl)benzamide] results in decreased expression of PRICKLE1 mRNA (PMID 27188386)
- [NOG protein co-treated with trichostatin A co-treated with the compound co-treated with 4-(5-benzo(1,3)dioxol-5-yl-4-pyridin-2-yl-1H-imidazol-2-yl)benzamide] results in decreased expression of PRKACB mRNA (PMID 27188386)
- [NOG protein co-treated with trichostatin A co-treated with the compound co-treated with 4-(5-benzo(1,3)dioxol-5-yl-4-pyridin-2-yl-1H-imidazol-2-yl)benzamide] results in decreased expression of PROK2 mRNA (PMID 27188386)
- [NOG protein co-treated with trichostatin A co-treated with the compound co-treated with 4-(5-benzo(1,3)dioxol-5-yl-4-pyridin-2-yl-1H-imidazol-2-yl)benzamide] results in decreased expression of PRORSD1P mRNA (PMID 27188386)
- [NOG protein co-treated with trichostatin A co-treated with the compound co-treated with 4-(5-benzo(1,3)dioxol-5-yl-4-pyridin-2-yl-1H-imidazol-2-yl)benzamide] results in decreased expression of PRR14L mRNA (PMID 27188386)
- [NOG protein co-treated with trichostatin A co-treated with the compound co-treated with 4-(5-benzo(1,3)dioxol-5-yl-4-pyridin-2-yl-1H-imidazol-2-yl)benzamide] results in decreased expression of PRRC2C mRNA (PMID 27188386)
- [NOG protein co-treated with trichostatin A co-treated with the compound co-treated with 4-(5-benzo(1,3)dioxol-5-yl-4-pyridin-2-yl-1H-imidazol-2-yl)benzamide] results in decreased expression of PRRT2 mRNA (PMID 27188386)
- [NOG protein co-treated with trichostatin A co-treated with the compound co-treated with 4-(5-benzo(1,3)dioxol-5-yl-4-pyridin-2-yl-1H-imidazol-2-yl)benzamide] results in decreased expression of PRSS23 mRNA (PMID 27188386)
- [NOG protein co-treated with trichostatin A co-treated with the compound co-treated with 4-(5-benzo(1,3)dioxol-5-yl-4-pyridin-2-yl-1H-imidazol-2-yl)benzamide] results in decreased expression of PRUNE2 mRNA (PMID 27188386)
- [NOG protein co-treated with trichostatin A co-treated with the compound co-treated with 4-(5-benzo(1,3)dioxol-5-yl-4-pyridin-2-yl-1H-imidazol-2-yl)benzamide] results in decreased expression of PRXL2A mRNA (PMID 27188386)
- [NOG protein co-treated with trichostatin A co-treated with the compound co-treated with 4-(5-benzo(1,3)dioxol-5-yl-4-pyridin-2-yl-1H-imidazol-2-yl)benzamide] results in decreased expression of PSTK mRNA (PMID 27188386)
- [NOG protein co-treated with trichostatin A co-treated with the compound co-treated with 4-(5-benzo(1,3)dioxol-5-yl-4-pyridin-2-yl-1H-imidazol-2-yl)benzamide] results in decreased expression of PTAR1 mRNA (PMID 27188386)
- [NOG protein co-treated with trichostatin A co-treated with the compound co-treated with 4-(5-benzo(1,3)dioxol-5-yl-4-pyridin-2-yl-1H-imidazol-2-yl)benzamide] results in decreased expression of PTCH1 mRNA (PMID 27188386)
- [NOG protein co-treated with trichostatin A co-treated with the compound co-treated with 4-(5-benzo(1,3)dioxol-5-yl-4-pyridin-2-yl-1H-imidazol-2-yl)benzamide] results in decreased expression of PTGR2 mRNA (PMID 27188386)
- [NOG protein co-treated with trichostatin A co-treated with the compound co-treated with 4-(5-benzo(1,3)dioxol-5-yl-4-pyridin-2-yl-1H-imidazol-2-yl)benzamide] results in decreased expression of PTGR3 mRNA (PMID 27188386)
- [NOG protein co-treated with trichostatin A co-treated with the compound co-treated with 4-(5-benzo(1,3)dioxol-5-yl-4-pyridin-2-yl-1H-imidazol-2-yl)benzamide] results in decreased expression of PTPN12 mRNA (PMID 27188386)
- [NOG protein co-treated with trichostatin A co-treated with the compound co-treated with 4-(5-benzo(1,3)dioxol-5-yl-4-pyridin-2-yl-1H-imidazol-2-yl)benzamide] results in decreased expression of PTPN13 mRNA (PMID 27188386)
- [NOG protein co-treated with trichostatin A co-treated with the compound co-treated with 4-(5-benzo(1,3)dioxol-5-yl-4-pyridin-2-yl-1H-imidazol-2-yl)benzamide] results in decreased expression of PTPN5 mRNA (PMID 27188386)
- [NOG protein co-treated with trichostatin A co-treated with the compound co-treated with 4-(5-benzo(1,3)dioxol-5-yl-4-pyridin-2-yl-1H-imidazol-2-yl)benzamide] results in decreased expression of PTPRD mRNA (PMID 27188386)
- [NOG protein co-treated with trichostatin A co-treated with the compound co-treated with 4-(5-benzo(1,3)dioxol-5-yl-4-pyridin-2-yl-1H-imidazol-2-yl)benzamide] results in decreased expression of PTPRN2 mRNA (PMID 27188386)
- [NOG protein co-treated with trichostatin A co-treated with the compound co-treated with 4-(5-benzo(1,3)dioxol-5-yl-4-pyridin-2-yl-1H-imidazol-2-yl)benzamide] results in decreased expression of PTPRS mRNA (PMID 27188386)
- [NOG protein co-treated with trichostatin A co-treated with the compound co-treated with 4-(5-benzo(1,3)dioxol-5-yl-4-pyridin-2-yl-1H-imidazol-2-yl)benzamide] results in decreased expression of PTX3 mRNA (PMID 27188386)
- [NOG protein co-treated with trichostatin A co-treated with the compound co-treated with 4-(5-benzo(1,3)dioxol-5-yl-4-pyridin-2-yl-1H-imidazol-2-yl)benzamide] results in decreased expression of PURG mRNA (PMID 27188386)
- [NOG protein co-treated with trichostatin A co-treated with the compound co-treated with 4-(5-benzo(1,3)dioxol-5-yl-4-pyridin-2-yl-1H-imidazol-2-yl)benzamide] results in decreased expression of PURPL mRNA (PMID 27188386)
- [NOG protein co-treated with trichostatin A co-treated with the compound co-treated with 4-(5-benzo(1,3)dioxol-5-yl-4-pyridin-2-yl-1H-imidazol-2-yl)benzamide] results in decreased expression of PWWP2A mRNA (PMID 27188386)
- [NOG protein co-treated with trichostatin A co-treated with the compound co-treated with 4-(5-benzo(1,3)dioxol-5-yl-4-pyridin-2-yl-1H-imidazol-2-yl)benzamide] results in decreased expression of PWWP3A mRNA (PMID 27188386)
- [NOG protein co-treated with trichostatin A co-treated with the compound co-treated with 4-(5-benzo(1,3)dioxol-5-yl-4-pyridin-2-yl-1H-imidazol-2-yl)benzamide] results in decreased expression of PXK mRNA (PMID 27188386)
- [NOG protein co-treated with trichostatin A co-treated with the compound co-treated with 4-(5-benzo(1,3)dioxol-5-yl-4-pyridin-2-yl-1H-imidazol-2-yl)benzamide] results in decreased expression of PXYLP1 mRNA (PMID 27188386)
- [NOG protein co-treated with trichostatin A co-treated with the compound co-treated with 4-(5-benzo(1,3)dioxol-5-yl-4-pyridin-2-yl-1H-imidazol-2-yl)benzamide] results in decreased expression of RAB33B mRNA (PMID 27188386)
- [NOG protein co-treated with trichostatin A co-treated with the compound co-treated with 4-(5-benzo(1,3)dioxol-5-yl-4-pyridin-2-yl-1H-imidazol-2-yl)benzamide] results in decreased expression of RAB39B mRNA (PMID 27188386)
- [NOG protein co-treated with trichostatin A co-treated with the compound co-treated with 4-(5-benzo(1,3)dioxol-5-yl-4-pyridin-2-yl-1H-imidazol-2-yl)benzamide] results in decreased expression of RAB3B mRNA (PMID 27188386)
- [NOG protein co-treated with trichostatin A co-treated with the compound co-treated with 4-(5-benzo(1,3)dioxol-5-yl-4-pyridin-2-yl-1H-imidazol-2-yl)benzamide] results in decreased expression of RABEP1 mRNA (PMID 27188386)
- [NOG protein co-treated with trichostatin A co-treated with the compound co-treated with 4-(5-benzo(1,3)dioxol-5-yl-4-pyridin-2-yl-1H-imidazol-2-yl)benzamide] results in decreased expression of RAD21 mRNA (PMID 27188386)
- [NOG protein co-treated with trichostatin A co-treated with the compound co-treated with 4-(5-benzo(1,3)dioxol-5-yl-4-pyridin-2-yl-1H-imidazol-2-yl)benzamide] results in decreased expression of RAD54B mRNA (PMID 27188386)
- [NOG protein co-treated with trichostatin A co-treated with the compound co-treated with 4-(5-benzo(1,3)dioxol-5-yl-4-pyridin-2-yl-1H-imidazol-2-yl)benzamide] results in decreased expression of RALB mRNA (PMID 27188386)
- [NOG protein co-treated with trichostatin A co-treated with the compound co-treated with 4-(5-benzo(1,3)dioxol-5-yl-4-pyridin-2-yl-1H-imidazol-2-yl)benzamide] results in decreased expression of RALGPS1 mRNA (PMID 27188386)
- [NOG protein co-treated with trichostatin A co-treated with the compound co-treated with 4-(5-benzo(1,3)dioxol-5-yl-4-pyridin-2-yl-1H-imidazol-2-yl)benzamide] results in decreased expression of RASA2 mRNA (PMID 27188386)
- [NOG protein co-treated with trichostatin A co-treated with the compound co-treated with 4-(5-benzo(1,3)dioxol-5-yl-4-pyridin-2-yl-1H-imidazol-2-yl)benzamide] results in decreased expression of RASD1 mRNA (PMID 27188386)
- [NOG protein co-treated with trichostatin A co-treated with the compound co-treated with 4-(5-benzo(1,3)dioxol-5-yl-4-pyridin-2-yl-1H-imidazol-2-yl)benzamide] results in decreased expression of RASSF10 mRNA (PMID 27188386)
- [NOG protein co-treated with trichostatin A co-treated with the compound co-treated with 4-(5-benzo(1,3)dioxol-5-yl-4-pyridin-2-yl-1H-imidazol-2-yl)benzamide] results in decreased expression of RASSF2 mRNA (PMID 27188386)
- [NOG protein co-treated with trichostatin A co-treated with the compound co-treated with 4-(5-benzo(1,3)dioxol-5-yl-4-pyridin-2-yl-1H-imidazol-2-yl)benzamide] results in decreased expression of RASSF4 mRNA (PMID 27188386)
- [NOG protein co-treated with trichostatin A co-treated with the compound co-treated with 4-(5-benzo(1,3)dioxol-5-yl-4-pyridin-2-yl-1H-imidazol-2-yl)benzamide] results in decreased expression of RAVER2 mRNA (PMID 27188386)
- [NOG protein co-treated with trichostatin A co-treated with the compound co-treated with 4-(5-benzo(1,3)dioxol-5-yl-4-pyridin-2-yl-1H-imidazol-2-yl)benzamide] results in decreased expression of RAX mRNA (PMID 27188386)
- [NOG protein co-treated with trichostatin A co-treated with the compound co-treated with 4-(5-benzo(1,3)dioxol-5-yl-4-pyridin-2-yl-1H-imidazol-2-yl)benzamide] results in decreased expression of RBAK mRNA (PMID 27188386)
- [NOG protein co-treated with trichostatin A co-treated with the compound co-treated with 4-(5-benzo(1,3)dioxol-5-yl-4-pyridin-2-yl-1H-imidazol-2-yl)benzamide] results in decreased expression of RBBP6 mRNA (PMID 27188386)
- [NOG protein co-treated with trichostatin A co-treated with the compound co-treated with 4-(5-benzo(1,3)dioxol-5-yl-4-pyridin-2-yl-1H-imidazol-2-yl)benzamide] results in decreased expression of RBM12B mRNA (PMID 27188386)
- [NOG protein co-treated with trichostatin A co-treated with the compound co-treated with 4-(5-benzo(1,3)dioxol-5-yl-4-pyridin-2-yl-1H-imidazol-2-yl)benzamide] results in decreased expression of RBM24 mRNA (PMID 27188386)
- [NOG protein co-treated with trichostatin A co-treated with the compound co-treated with 4-(5-benzo(1,3)dioxol-5-yl-4-pyridin-2-yl-1H-imidazol-2-yl)benzamide] results in decreased expression of RBM25 mRNA (PMID 27188386)
- [NOG protein co-treated with trichostatin A co-treated with the compound co-treated with 4-(5-benzo(1,3)dioxol-5-yl-4-pyridin-2-yl-1H-imidazol-2-yl)benzamide] results in decreased expression of RBM26 mRNA (PMID 27188386)
- [NOG protein co-treated with trichostatin A co-treated with the compound co-treated with 4-(5-benzo(1,3)dioxol-5-yl-4-pyridin-2-yl-1H-imidazol-2-yl)benzamide] results in decreased expression of RBM34 mRNA (PMID 27188386)
- [NOG protein co-treated with trichostatin A co-treated with the compound co-treated with 4-(5-benzo(1,3)dioxol-5-yl-4-pyridin-2-yl-1H-imidazol-2-yl)benzamide] results in decreased expression of RBM8A mRNA (PMID 27188386)
- [NOG protein co-treated with trichostatin A co-treated with the compound co-treated with 4-(5-benzo(1,3)dioxol-5-yl-4-pyridin-2-yl-1H-imidazol-2-yl)benzamide] results in decreased expression of RCAN2 mRNA (PMID 27188386)
- [NOG protein co-treated with trichostatin A co-treated with the compound co-treated with 4-(5-benzo(1,3)dioxol-5-yl-4-pyridin-2-yl-1H-imidazol-2-yl)benzamide] results in decreased expression of RCN2 mRNA (PMID 27188386)
- [NOG protein co-treated with trichostatin A co-treated with the compound co-treated with 4-(5-benzo(1,3)dioxol-5-yl-4-pyridin-2-yl-1H-imidazol-2-yl)benzamide] results in decreased expression of RFFL mRNA (PMID 27188386)
- [NOG protein co-treated with trichostatin A co-treated with the compound co-treated with 4-(5-benzo(1,3)dioxol-5-yl-4-pyridin-2-yl-1H-imidazol-2-yl)benzamide] results in decreased expression of RFK mRNA (PMID 27188386)
- [NOG protein co-treated with trichostatin A co-treated with the compound co-treated with 4-(5-benzo(1,3)dioxol-5-yl-4-pyridin-2-yl-1H-imidazol-2-yl)benzamide] results in decreased expression of RFX3 mRNA (PMID 27188386)
- [NOG protein co-treated with trichostatin A co-treated with the compound co-treated with 4-(5-benzo(1,3)dioxol-5-yl-4-pyridin-2-yl-1H-imidazol-2-yl)benzamide] results in decreased expression of RFX7 mRNA (PMID 27188386)
- [NOG protein co-treated with trichostatin A co-treated with the compound co-treated with 4-(5-benzo(1,3)dioxol-5-yl-4-pyridin-2-yl-1H-imidazol-2-yl)benzamide] results in decreased expression of RFXAP mRNA (PMID 27188386)
- [NOG protein co-treated with trichostatin A co-treated with the compound co-treated with 4-(5-benzo(1,3)dioxol-5-yl-4-pyridin-2-yl-1H-imidazol-2-yl)benzamide] results in decreased expression of RGMA mRNA (PMID 27188386)
- [NOG protein co-treated with trichostatin A co-treated with the compound co-treated with 4-(5-benzo(1,3)dioxol-5-yl-4-pyridin-2-yl-1H-imidazol-2-yl)benzamide] results in decreased expression of RHNO1 mRNA (PMID 27188386)
- [NOG protein co-treated with trichostatin A co-treated with the compound co-treated with 4-(5-benzo(1,3)dioxol-5-yl-4-pyridin-2-yl-1H-imidazol-2-yl)benzamide] results in decreased expression of RHOU mRNA (PMID 27188386)
- [NOG protein co-treated with trichostatin A co-treated with the compound co-treated with 4-(5-benzo(1,3)dioxol-5-yl-4-pyridin-2-yl-1H-imidazol-2-yl)benzamide] results in decreased expression of RIMKLB mRNA (PMID 27188386)
- [NOG protein co-treated with trichostatin A co-treated with the compound co-treated with 4-(5-benzo(1,3)dioxol-5-yl-4-pyridin-2-yl-1H-imidazol-2-yl)benzamide] results in decreased expression of RIT1 mRNA (PMID 27188386)
- [NOG protein co-treated with trichostatin A co-treated with the compound co-treated with 4-(5-benzo(1,3)dioxol-5-yl-4-pyridin-2-yl-1H-imidazol-2-yl)benzamide] results in decreased expression of RLN2 mRNA (PMID 27188386)
- [NOG protein co-treated with trichostatin A co-treated with the compound co-treated with 4-(5-benzo(1,3)dioxol-5-yl-4-pyridin-2-yl-1H-imidazol-2-yl)benzamide] results in decreased expression of RMST mRNA (PMID 27188386)
- [NOG protein co-treated with trichostatin A co-treated with the compound co-treated with 4-(5-benzo(1,3)dioxol-5-yl-4-pyridin-2-yl-1H-imidazol-2-yl)benzamide] results in decreased expression of RND1 mRNA (PMID 27188386)
- [NOG protein co-treated with trichostatin A co-treated with the compound co-treated with 4-(5-benzo(1,3)dioxol-5-yl-4-pyridin-2-yl-1H-imidazol-2-yl)benzamide] results in decreased expression of RND2 mRNA (PMID 27188386)
- [NOG protein co-treated with trichostatin A co-treated with the compound co-treated with 4-(5-benzo(1,3)dioxol-5-yl-4-pyridin-2-yl-1H-imidazol-2-yl)benzamide] results in decreased expression of RNF130 mRNA (PMID 27188386)
- [NOG protein co-treated with trichostatin A co-treated with the compound co-treated with 4-(5-benzo(1,3)dioxol-5-yl-4-pyridin-2-yl-1H-imidazol-2-yl)benzamide] results in decreased expression of RNF175 mRNA (PMID 27188386)
- [NOG protein co-treated with trichostatin A co-treated with the compound co-treated with 4-(5-benzo(1,3)dioxol-5-yl-4-pyridin-2-yl-1H-imidazol-2-yl)benzamide] results in decreased expression of RNF182 mRNA (PMID 27188386)

Compound: dorsomorphin (MeSH C516138)
